Mannose and fructose metabolism

Organism: Cryptosporidium parvum Iowa II
Source: Library of Apicomplexan Metabolic Pathways (LAMP)

The mannose and fructose metabolism pathway presented here is different from the pathway for Toxoplasma gondii in two aspects. This pathway utilises fructose, a hexose (may be from host) and fructose-6-phosphate, a glycolysis intermediate for the production of important nucleotide sugar GDP-D-mannose in Cryptosporidium species. This is an essential substrate for glycosylphosphatidylinositol (GPI) anchor biosynthesis and synthesis of the anchors for N-glycans (N-glycans biosynthesis). GDP-L-fucose is also synthesised in T. gondii and Plasmodium falciparum, which is missing in Cryptosporidium species. The enzyme mannitol dehydrogenase was identified in all three Cryptosporidium genomes, which is absent in T. gondii gene models. No other enzymes involved in mannitol metabolism were identified so far in these genomes.

Sources and fates of metabolites:
- substrate beta-D-Fructose-6P, from Glycolysis
- product GDP-D-Mannose, used in N-glycan biosynthesis
- substrate beta-D-Fructose, from Starch metabolism, Host
- substrate D-Mannose, from Host
- product D-Mannitol, used in ?

Enzymes:
- Mannitol dehydrogenase; EC Number: 1.1.1.255; Gene id: cgd5_2670
- Hexokinase; EC Number: 2.7.1.1; Gene id: cgd6_3800
- Mannose-1-phosphate guanylyltransferase; EC Number: 2.7.7.13; Gene id: cgd2_1770
- Mannose-6-phosphate isomerase; EC Number: 5.3.1.8; Gene id: cgd8_1920
- Phosphomannomutase; EC Number: 5.4.2.8; Gene id: cgd4_960
